Pyridoxal 5'-phosphate salvage in Porphyromonas gingivalis (strain ATCC BAA-308 / W83)

Class: Cofactor metabolism

Sub-pathway: pyridoxal 5'-phosphate from pyridoxamine 5'-phosphate
Step 1 of 1: Pyridoxine/pyridoxamine 5'-phosphate oxidase, gene pdxH (PG_1714), UniProt Q7MU50, EC 1.4.3.5
  pyridoxamine 5'-phosphate + O2 + H2O = pyridoxal 5'-phosphate + H2O2 + NH4(+) [RHEA:15817]
  pyridoxine 5'-phosphate + O2 = pyridoxal 5'-phosphate + H2O2 [RHEA:15149]
  Cofactors: FMN
  Function: Catalyzes the oxidation of either pyridoxine 5'-phosphate (PNP) or pyridoxamine 5'-phosphate (PMP) into pyridoxal 5'-phosphate (PLP).
  Evidence for the pathway: by sequence model

Sub-pathway: pyridoxal 5'-phosphate from pyridoxine 5'-phosphate
Step 1 of 1: Pyridoxine/pyridoxamine 5'-phosphate oxidase, gene pdxH (PG_1714), UniProt Q7MU50, EC 1.4.3.5
  pyridoxamine 5'-phosphate + O2 + H2O = pyridoxal 5'-phosphate + H2O2 + NH4(+) [RHEA:15817]
  pyridoxine 5'-phosphate + O2 = pyridoxal 5'-phosphate + H2O2 [RHEA:15149]
  Cofactors: FMN
  Function: Catalyzes the oxidation of either pyridoxine 5'-phosphate (PNP) or pyridoxamine 5'-phosphate (PMP) into pyridoxal 5'-phosphate (PLP).
  Evidence for the pathway: by sequence model
